CLIC3 (Homo sapiens): relations recorded in Comparative Toxicogenomics Database
Pathway Commons computed the links between genes from records about chemicals. Many just mean that two genes share a chemical or a treatment in the cited papers.

CLIC3 has its expression controlled by EGF [PMID 24758408].
CLIC3 has its state changed by ABCC1 [PMID 12018890, 23052202, 26598702]; AQP9 [PMID 15336539, 16968895, 19100828, 23563754, 25953102, 26598702]; CSF3 [PMID 22940758, 26598702]; SLC2A1 [PMID 17064664, 26598702].
CLIC3 is affected by 17beta-estradiol [PMID 17404688, 24758408, 30165855, 31614463, 32622090]; 2,3,7,8-tetrachlorodibenzodioxine [PMID 17035482, 20106945, 21632981, 33387578]; 2,4-dibromophenyl 2,4,6-tribromophenyl ether [PMID 31675489]; 3-isobutyl-1-methyl-7H-xanthine [PMID 16997883]; 8-Br-cAMP [PMID 16997883, 22079614]; Arsenic Trioxide [PMID 26598702]; Copper [PMID 20971185]; Lactic Acid [PMID 30851411]; afimoxifene [PMID 16849584]; aflatoxin B1 [PMID 21641981]; all-trans-retinoic acid [PMID 23830798]; ampicillin [PMID 21632981]; benzo[a]pyrene [PMID 21632981]; bisphenol A [PMID 25181051, 27685785, 34947998]; butanal [PMID 26079696]; calcium dichloride [PMID 25824407]; copper(II) sulfate [PMID 19549813, 19789285]; crocidolite asbestos [PMID 25351596]; cyclosporin A [PMID 20106945, 21632981, 27989131]; decabromodiphenyl ether [PMID 31675489]; deoxynivalenol [PMID 31863870, 35307453]; dexamethasone [PMID 16997883]; entinostat [PMID 27188386]; hydroquinone [PMID 31256213]; paracetamol [PMID 22230336].
CLIC3 is affected by potassium chromate [PMID 22714537]; progesterone [PMID 17404688]; propanal [PMID 26079696]; silicon dioxide [PMID 23806026]; sodium arsenite [PMID 29301061]; sulforaphane [PMID 31838189]; tert-butyl hydroperoxide [PMID 15336504]; triclosan [PMID 30510588]; urethane [PMID 28818685]; valproic acid [PMID 29154799].